Plek: innate immunity interactions
Curated in InnateDB. Organism: Mus musculus.

Plek interacts with Irf8 (physical association; Plek dna). chromatin immunoprecipitation array, macrophage, ascites, PMID 21731497
Plek interacts with Tal1 (physical association; Plek dna). chromatin immunoprecipitation assay, hematopoietic progenitor cell, hematopoietic cell line, PMID 19346495